Organism: Escherichia coli
Category: Protein

## Description
The biotin operon is a polycistronic operon regulated by accB and accC. The operon repressed by the BirA protein, a transcriptional factor but also a biotin protein ligase that targets the AccB protein. Therefore, when AccB is overproduced, the bio operon is derepressed, since BirA is linked to AccB. On the other hand, as AccC protein is overproduced, AccB is removed from the BirA-AccB complex, thus BirA is allowed to freely bind to its operator site to repress the bio operon.

Pathway: Operon: Biotin Biosynthesis Inactivation (SMP0002148, PW002194)